Possible Homo sapiens genes, matched automatically to the figure's text: LEP, HGF, VEGFA, EGF, TNFSF10, SF, TNF, MMP2, IGF1, TGFB1, GHRH, MMP9, TGFB2, CAV1, JAK2, STAT3, STAT1, STAT5A, ERG, MYC, TP53, RB1, EGR1, EP300, BAX, PTEN, PIK3CB, MTOR, CD2, BCL2, PTK2

Caption: Leptin and jak-stat in cancer. (A) JAK2/STAT3 signaling and crosstalk in cancer. Key regulators of the JAK/STAT pathway are shown via activation or inhibition as identified by the Pathway Studio program (Ariadine Genomics, Rockville, MD, USA), which shows extensive crosstalk between molecules. Crosstalk and convergence of different signaling pathways are necessary for STAT activation of DNA-binding or transcriptional activity. The JAK/STAT pathway can regulate a plethora of processes including apoptosis, cell differentiation, and angiogenesis, all of which are associated with cancer growth and metastasis. The leptin-induced JAK2/STAT pathway plays an important role in obesity-related cancers. A detailed description of relationships detected is included in the ; (B) The JAK-STAT signaling pathway. Upon binding ligand to CK or GF receptor, the receptor-associated JAK becomes activated and mediates JAK phosphorylation while also phosphorylating the intracellular tail of the receptor. This leads to the recruitment of specific STATs, which are then also activated through phosphorylation. Activated STATs are released from the receptor, dimerize, translocate to the nucleus, and bind to the DNA-promoter regions of target genes.
Paper: Leptin-Induced JAK/STAT Signaling and Cancer Growth. McKay Mullen, et al. Vaccines (Basel). 2016 Sep;4(3):26. PMC5041020, F1
Pathway figure: Leptin and jak-stat in cancer
